MNXR167868: reaction in the MetaNetX namespace

Reaction: 1-hexadecanoylglycerone 3-phosphate (MNXM1061) + (5Z,8Z,11Z,14Z)-eicosatetraenoate (MNXM1107770) = hexadecanoate (MNXM108) + 1-(5Z,8Z,11Z,14Z-eicosatetraenoyl)-glycerone 3-phosphate (MNXM146764)
Mass and charge balanced.
Compounds:
- 1-hexadecanoylglycerone 3-phosphate (MNXM1061; chebi:58303), C19H35O7P, charge -2, SMILES CCCCCCCCCCCCCCCC(=O)OCC(=O)COP(=O)([O-])[O-]
- (5Z,8Z,11Z,14Z)-eicosatetraenoate (MNXM1107770; chebi:32395), C20H31O2, charge -1, SMILES CCCCC/C=C\C/C=C\C/C=C\C/C=C\CCCC(=O)[O-]
- hexadecanoate (MNXM108; chebi:7896), C16H31O2, charge -1, SMILES CCCCCCCCCCCCCCCC(=O)[O-]
- 1-(5Z,8Z,11Z,14Z-eicosatetraenoyl)-glycerone 3-phosphate (MNXM146764; chebi:77494), C23H35O7P, charge -2, SMILES CCCCC/C=C\C/C=C\C/C=C\C/C=C\CCCC(=O)OCC(=O)COP(=O)([O-])[O-]

The same reaction in each source database:
- Rhea 40759: 1-hexadecanoylglycerone 3-phosphate + (5Z,8Z,11Z,14Z)-eicosatetraenoate = 1-(5Z,8Z,11Z,14Z-eicosatetraenoyl)-glycerone 3-phosphate + hexadecanoate
